1,2-Dihydronaphthalene-1,2-diol (cpd03712) in ModelSEED biochemistry

formula C10H10O2, charge 0, mass 162.0; SMILES OC1C=Cc2ccccc2C1O; InChIKey QPUHWUSUBHNZCG-UHFFFAOYSA-N

KEGG C06205

Formed in:
- H2O + (1R,2S)-Naphthalene epoxide <=> 1,2-Dihydronaphthalene-1,2-diol (rxn04820, EC 3.3.2.9)
- H2O + (1S,2R)-Naphthalene epoxide <=> 1,2-Dihydronaphthalene-1,2-diol (rxn04821, EC 3.3.2.9)
- 1,2-Dihydronaphthalene-1,2-diol [inside] <=> 1,2-Dihydronaphthalene-1,2-diol [outside] (rxn32429)
Consumed in:
- NADP + 1,2-Dihydronaphthalene-1,2-diol => NADPH + H+ + 1,2-Naphthalenediol (rxn04822, EC 1.3.1.20)
- NADPH + O2 + H+ + 1,2-Dihydronaphthalene-1,2-diol => H2O + NADP + 1,2-Dihydroxy-3,4-epoxy-1,2,3,4-tetrahydronaphthalene (rxn04823)